Regulon: TtrR regulon
Species: Shewanella putrefaciens CN-32
Database: RegPrecise 3
Biological process: Tetrathionate reduction
Effector: Tetrathionate
Regulator family: LuxR
Regulator locus tag: Sputcn32_0666
Regulog: TtrR - Shewanellaceae
Regulator type: Transcription factor
Size: 5 genes in 2 operons
Method: comparative genomics reconstruction; positions are relative to the first gene's start codon

Regulated operons:
- ttrS-ttrR. Site: ACTATAGTGGTTTTCCACATATCG at -174 (score 6.1). Genes: ttrS (Sputcn32_0665): Tetrathionate reduction sensor protein TtrS; ttrR (Sputcn32_0666): Tetrathionate reduction response regulator protein TtrR, LuxR family.
- ttrB-ttrC-ttrA. Site: CGATATGTGGAAAACCACTATAGT at -130 (score 6.1). Genes: ttrB (Sputcn32_0664): Tetrathionate reductase subunit B; ttrC (Sputcn32_0663): Tetrathionate reductase subunit C; ttrA (Sputcn32_0662): Tetrathionate reductase subunit A.
